Reaction: 2'-O-Methyllicodione = echinatin
Not balanced or not checked.
Compounds:
- 2'-O-Methyllicodione (MNXM1371638; seedM:cpd01870), C16H13O5, charge -1, SMILES COC1=CC(O)=CC=C1C([O-])=CC(=O)C1=CC=C(O)C=C1
- echinatin (MNXM17450; metacycM:CPD-11760), C16H14O4, charge 0, SMILES COC1=C(/C=C/C(=O)C2=CC=C(O)C=C2)C=CC(O)=C1

The same reaction in each source database:
- ModelSEED: 2'-O-Methyllicodione = 4',4-dihydroxy-2-methoxychalcone

Names: RXN-10848.c

Source identifiers: ModelSEED rxn21155
MetaNetX MNXR175847
